Circadian clocks in cancer: Mechanisms and clinical implications
The role of circadian clocks in cancer: Mechanisms and clinical implications. Huiwen Liu, et al. Genes Dis. 2023 Jul;10(4):1279-1290. PMC10310980, F1

Proposed regulatory mechanism of clock genes in cancer. AC, adenyl cyclase; ACER2, alkaline ceramidase 2; ATG5, autophagy regulate gene 5; BC, breast cancer; CDK5, cyclin-dependent kinase 2; CSC, cancer stem cell; CRC, colorectal cancer; DOX, doxorubicin; EMT, epithelial–mesenchymal transition; GC, gastric cancer; G6PD, glucose-6-phosphate dehydrogenase; IL8, interleukin 8; ISO, isoproterenol; MDM2, mouse double minute 2; MMP2, matrix metalloproteinase-2; MMP9, matrix metalloproteinase-9; NPC, nasopharyngeal carcinoma; NSCLC, nonsmall cell lung cancer; MRP2, ATP binding cassette subfamily C member 2; OV, ovarian cancer; OSCC, oral squamous cell carcinoma; PFKFB3, 6-phosphofructokinase-2/fructose-2,6-bisphosphatase; P-gp, P-glycoprotein; PPP, pentose phosphate pathway; SP1, specific protein 1; S1P, sphingosine 1-phosphate; TNBC, triple-negative breast cancer; TNFα, tumor necrosis factorα; u-PA, urokinase-type plasminogen activator; VEGF, vascular endothelial growth factor.

Text mining of the figure suggests these Homo sapiens genes: CLOCK, CRY2, CRYZ, MTOR, BAX, CD44, CRY1, GC
